Organism: Bos taurus
Type: enzyme

Associated metabolites
Chlorine; Sodium

Protein: Sodium chloride cotransporter (UniProt O97740, BMDBP01863)